Kinetic Characterization and Phosphoregulation of the Francisella tularensis 1-Deoxy-D-Xylulose 5-Phosphate Reductoisomerase (MEP Synthase)
Kinetic Characterization and Phosphoregulation of the Francisella tularensis 1-Deoxy-D-Xylulose 5-Phosphate Reductoisomerase (MEP Synthase). Safdar Jawaid, et al. PLoS One. 2009;4(12):e8288. PMC2788227, F1

A) The MVA Pathway. The first two enzymes of the MVA pathway condense 3 molecules of acetyl-CoA (1) to form 3-hydroxy-3-methylglutaryl CoA (HMG-CoA) (3), which is subsequently reduced to MVA (4) by HMG-CoA reductase , . MVA is phosphorylated twice then decarboxylated to yield IPP (7) –, which is converted to DMAPP (8) by an isomerase . B) The MEP Pathway. Condensation of pyruvate (9) with glyceraldehyde 3-phosphate (10) yields 1-deoxy-D-xylulose 5-phosphate (DXP; (11)) , an intermediate with a role in E. coli vitamin B1 and B6 biosynthesis – and isoprene biosynthesis. 1-Deoxy-D-xylulose 5-phosphate reductoisomerase (also called MEP synthase or IspC) catalyzes the reduction and rearrangement of 11 to yield MEP (12) , the first committed step in the E. coli MEP pathway. The next enzyme, CDP-ME synthase, converts MEP into 4-(cytidine 5′-diphospho)-2-C-methyl-D-erythritol (CDP-ME; (13)). CDP-ME kinase then phosphorylates CDP-ME, which is subsequently cyclized (coupled with the loss of CMP) by cMEPP synthase to yield 2-C-methyl-D-erythritol 2,4-cyclodiphosphate (15) –. A reductive ring opening of 15 produces 1-hydroxy-2-methyl-2-butenyl diphosphate (HMBPP; (16)) , –, which is subsequently reduced to both IPP and DMAP in a ∼5:1 ratio , –. C) The reaction catalyzed by MEP synthase. Isomerization via cleavage of the bond between C3 and C4 and formation of a new bond between C2 and C4 produces the intermediate 2-C-methyl-D-erythrose 4-phosphate (18) , , which is subsequently reduced to yield MEP (12).
